INTS6L (DEAD/H (Asp-Glu-Ala-Asp/His) box polypeptide 26B)
Signalling relations curated in SPIKE. Organism: Homo sapiens.

- Interacts with: CEP63 (Y2H) [PMID 17145710]; MAPK14 (Y2H) [PMID 20936779]